MNXR186449: reaction in the MetaNetX namespace

Reaction: diphosphate + an [L-cysteine desulfurase] + a 5-carboxymethylaminomethyl-2-thiouridine34 in tRNA + AMP + Acceptor = C15812 + a reduced two electron carrier + ATP + a 5-carboxymethylaminomethyluridine34 in tRNA
Not balanced or not checked.
Compounds:
- diphosphate (MNXM11; chebi:33019), HO7P2, charge -3, SMILES [H]OP(=O)([O-])OP(=O)([O-])[O-]
- an [L-cysteine desulfurase] (MNXM6308; metacycM:L-Cysteine-Desulfurases), C3H5NOS*2, charge 0, SMILES [*]N[C@@H](CS)C([*])=O
- a 5-carboxymethylaminomethyl-2-thiouridine34 in tRNA (MNXM722272; metacycM:tRNA-containing-5-CarbMeAminome-2-ThioU), C12H15N3O13P2S*2, charge -2, SMILES [*]OP(=O)([O-])OC[C@H]1O[C@@H](N2C=C(C[NH2+]CC(=O)[O-])C(=O)NC2=S)[C@H](O)[C@@H]1OP(=O)([O-])O[*]
- AMP (MNXM728294; chebi:456215), C10H12N5O7P, charge -2, SMILES NC1=NC=NC2=C1N=CN2[C@@H]1O[C@H](COP(=O)([O-])[O-])[C@@H](O)[C@H]1O
- Acceptor (MNXM8975; keggC:C00028)
- C15812 (MNXM163766; seedM:cpd14548)
- a reduced two electron carrier (MNXM36; metacycM:Donor-H2), H4*, charge 0, SMILES [H][*]([H])([H])[H]
- ATP (MNXM3; chebi:30616), C10H12N5O13P3, charge -4, SMILES NC1=NC=NC2=C1N=CN2[C@@H]1O[C@H](COP(=O)([O-])OP(=O)([O-])OP(=O)([O-])[O-])[C@@H](O)[C@H]1O
- a 5-carboxymethylaminomethyluridine34 in tRNA (MNXM729134; metacycM:tRNA-containing-5-CarbMeAminome-uridine), C12H15N3O14P2*2, charge -2, SMILES [*]OP(=O)([O-])OC[C@H]1O[C@@H](N2C=C(C[NH2+]CC(=O)[O-])C(=O)NC2=O)[C@H](O)[C@@H]1OP(=O)([O-])O[*]

The same reaction in each source database:
- ModelSEED rxn45702: ATP + C15812 + 5-carbo-me-ami-me-ur-34-tRNALeu + Donor-H2 = PPi + AMP + H+ + Acceptor + L-Cysteine-Desulfurases + tRNA-containing-5-CarbMeAminome-2-ThioU
